mono-(2-ethylhexyl)phthalate
Caenorhabditis elegans, Comparative Toxicogenomics Database, MeSH C016599

Effects on cell and tissue processes:
- mono-(2-ethylhexyl)phthalate results in decreased triglyceride homeostasis, in Torso (PMID 35671893)
